Organism: Desulfovibrio desulfuricans G20
Source: RegPrecise 3
Regulator type: Transcription factor
Size: 5 genes in 2 operons
Method: comparative genomics reconstruction; positions are relative to the first gene's start codon

Regulated operons:
- dtcP-dctM-Dde_1273-Dde_1272. Sites: TGTTCCACCTTTGCAACA at -265 (score 4.9); TGTTTCATAATTGGAACA at -196 (score 5.2). Genes: dtcP (Dde_1275): TRAP dicarboxylate transporter, DctP subunit; dctM (Dde_1274): TRAP dicarboxylate transporter, DctM subunit; Dde_1273: Pyruvate formate-lyase (EC 2.3.1.54); Dde_1272: Pyruvate formate-lyase activating enzyme (EC 1.97.1.4).
- Dde_1278. Site: GGTTGCAAAAGTGAAACG at -254 (score 4.9). Genes: Dde_1278: amidohydrolase family protein.

Regulon: DVU2827 regulon
Biological process: Pyruvate metabolism
Regulator family: Fis
Regulator locus tag: Dde_1270
Regulog: DVU2827 - Desulfovibrionales
